Organism: Homo sapiens
Source: CORUM
Cell line: HEK293 cells
Purification: anti tag coimmunoprecipitation
Reference: PMID 14976264

Subunits (2):
- KAT2B (lysine acetyltransferase 2B): Histone acetyltransferase KAT2B
- FOXO3 (forkhead box O3): Forkhead box protein O3

Complex: FOXO3-PCAF complex, oxidative stress stimulated
Functions: response to reactive oxygen species; nucleus; regulation of DNA-templated transcription; response to oxidative stress; histone acetyltransferase binding; regulation of RNA biosynthetic process
